Target: APC
Organism: Homo sapiens
Identifier: P25054
Protein name: Adenomatous polyposis coli protein

Regulation collected from pathway and interaction resources:
- GSK3B (Glycogen synthase kinase-3 beta) activates APC [ACSN, CancerCellMap, HINT, HPRD, InnateDB, NetPath, PhosphoPoint, PhosphoSite, SIGNOR, SPIKE, Wang, iPTMnet; PMID 10421629, 10581160, 11487578, 11967263, 12554650, 14663202, 15020233, 15327768, 15465828, 16944320, 17318175, 8524413, 8638126, 9832503, 10228155, 21118991, 35271311, 11166179, 16799642, 17910481, 10698523]
- AXIN1 (Axin-1) activates APC [CancerCellMap, Cui2007, HINT, HPRD, IntAct, Lit-BM-17, Macrophage, NetPath, SIGNOR, Wang; PMID 10228155, 10811618, 18786926, 19131971, 22682247, 26496610, 9734785, 11297546, 16199882, 20128690, 23277359, 9554852]
- CSNK1E (Casein kinase I isoform epsilon) activates APC [HINT, HPRD, HPRD-phos, IntAct, Lit-BM-17, NetworKIN, PhosphoNetworks, PhosphoPoint, PhosphoSite, SIGNOR, SPIKE, Wang, iPTMnet, phosphoELM; PMID 11425858, 17218255, 11487578, 15327768, 25241761, 17570479, 24722208, 17145710]
- AMER1 (APC membrane recruitment protein 1) activates APC [HINT, IntAct, SIGNOR; PMID 24251807, 26496610, 27462415, 17510365, 23151663]
- CSNK1D (Casein kinase I isoform delta) activates APC [ACSN, ELM, HPRD, PhosphoPoint, PhosphoSite, Wang, iPTMnet; PMID 15327769, 15747065, 17910481, 11487578]
- PRKACA (cAMP-dependent protein kinase catalytic subunit alpha) inhibits APC [ACSN, HPRD, HPRD-phos, PhosphoPoint, PhosphoSite, SIGNOR, iPTMnet, phosphoELM; PMID 11689703, 15649893, 11050185, 11166179]
- AXIN2 (Axin-2) activates APC [HPRD, NetPath, SIGNOR, Wang; PMID 10966653, 9554852, 10911903]
- CSNK1A1 (Casein kinase I isoform alpha) activates APC [ELM, HPRD, PhosphoPoint, PhosphoSite, Wang, iPTMnet; PMID 17910481, 11487578, 12628243]
- DVL1 (Segment polarity protein dishevelled homolog DVL-1) inhibits APC [HINT, IntAct, SIGNOR, Wang; PMID 11425858, 20224554, 10330181]
- BUB1 (Mitotic checkpoint serine/threonine-protein kinase BUB1) acts on APC [HPRD, Lit-BM-17, PhosphoPoint; PMID 11283619, 25241761]
- CSNK1G1 (Casein kinase I isoform gamma-1) acts on APC [ELM, HPRD, PhosphoPoint, PhosphoSite, iPTMnet; PMID 17910481, 11487578]
- KRT1 (Keratin, type II cytoskeletal 1) activates APC [SIGNOR, SPIKE; PMID 18359618, 17145710]
- BUB1B (Mitotic checkpoint serine/threonine-protein kinase BUB1 beta) activates APC [SIGNOR; PMID 17709426]
- CCNA2+CDK2 complex inhibits APC [SPIKE; PMID 19703905]
- CDC14B (Dual specificity protein phosphatase CDC14B) activates APC [SIGNOR; PMID 18662541]
- CDK2 (Cyclin-dependent kinase 2) acts on APC [ELM, HPRD, PhosphoSite, iPTMnet, phosphoELM; PMID 19703905]
- CHRNB3 (Neuronal acetylcholine receptor subunit beta-3) activates APC [SIGNOR; PMID 14502292]
- CSNK1A1L (Casein kinase I isoform alpha-like) acts on APC [PhosphoPoint, PhosphoSite; PMID 11487578]
- CSNK1G2 (Casein kinase I isoform gamma-2) acts on APC [HPRD, PhosphoPoint, PhosphoSite, phosphoELM; PMID 11487578]
- CSNK1G3 (Casein kinase I isoform gamma-3) acts on APC [PhosphoPoint, PhosphoSite; PMID 11487578]
- CSNK2A1+CSNK2B complex activates APC [SPIKE; PMID 15649893]
- PPP2CA (Serine/threonine-protein phosphatase 2A catalytic subunit alpha isoform) inhibits APC [CancerCellMap, HPRD, SPIKE, Wang; PMID 10698523]
- PRKCD (Protein kinase C delta type) inhibits APC [SIGNOR; PMID 23520519]
- TP53 (Cellular tumor antigen p53) inhibits (majority of sources) or activates APC [SPIKE, Wang; PMID 18431400]
- Signalling regulators without a cited paper, each activates APC: CCNB1, CD40, KLF4, SP1 [Wang]; CDH1 [Cui2007, Wang]
- Signalling regulators without a cited paper, each inhibits APC: E2F1, FBXO5, FRAT1, FZD5, LRP6, MCC, NOTCH1, PPP2R5D, WNT3A [Wang]
- Signalling regulators without a cited paper, each acts on APC: PRKX, PRKY, TTBK1, TTBK2, VRK1, VRK2, VRK3 [HPRD, PhosphoSite, phosphoELM]; PTK2 [PhosphoPoint]
- CDX2 (Homeobox protein CDX-2) induces transcription of APC [ExTRI, NTNU.Curated, TRRUST, DoRothEA confidence D; PMID 23393221, 24501326]
- MYC (Myc proto-oncogene protein) induces transcription of APC [DoRothEA-A, ExTRI, HTRI, HTRIdb, RegNetwork, TRED, DoRothEA confidence A; PMID 12695333, 22911891]
- TP53 (Cellular tumor antigen p53) induces transcription of APC [ExTRI, FANTOM4, NTNU.Curated, DoRothEA confidence D; PMID 11279192, 9388195]
- CEBPZ (CCAAT/enhancer-binding protein zeta) induces transcription of APC [TRRUST, DoRothEA confidence D; PMID 15087381]
- EZH2 (Histone-lysine N-methyltransferase EZH2) represses transcription of APC [TRRUST; PMID 22907428]
- FOXP3 (Forkhead box protein P3) regulates transcription of APC [HTRIdb; PMID 20554955]
- SMAD7 (SMAD family member 7) induces transcription of APC [ExTRI, NTNU.Curated; PMID 22496417]
- USF1 (Upstream stimulatory factor 1) induces transcription of APC [ENCODE-proximal, ExTRI, FANTOM4, GEREDB, RegNetwork, TRED, TRRUST, DoRothEA confidence A; PMID 11241666]
- USF2 (Upstream stimulatory factor 2) induces transcription of APC [ExTRI, FANTOM4, GEREDB, RegNetwork, TRED, TRRUST, DoRothEA confidence A; PMID 11241666]
- YY1 (Transcriptional repressor protein YY1) represses transcription of APC [TRRUST, DoRothEA confidence D; PMID 22907428]
- hsa-miR-155-5p targets the mRNA of APC [miRTarBase, ncRDeathDB; PMID 19136465, 22610915, 23796566]
- hsa-miR-135a targets the mRNA of APC [miRTarBase, miRecords, ncRDeathDB; PMID 18632633, 23328512]
- hsa-miR-27a targets the mRNA of APC [miRTarBase; PMID 22018270, 24487055]
- hsa-miR-106a targets the mRNA of APC [miRTarBase; PMID 27815074]
- hsa-miR-106b targets the mRNA of APC [miRTarBase; PMID 23087084]
- hsa-miR-129 targets the mRNA of APC [miRTarBase; PMID 24194897]
- hsa-miR-135a-3p targets the mRNA of APC [ncRDeathDB; PMID 23328512]
- hsa-miR-135b-5p targets the mRNA of APC [miRTarBase, miRecords; PMID 18632633]
- hsa-miR-142-3p targets the mRNA of APC [miRTarBase; PMID 23229013]
- hsa-miR-155* targets the mRNA of APC [ncRDeathDB; PMID 22610915]
- hsa-miR-192-5p targets the mRNA of APC [miRTarBase; PMID 32091625]
- hsa-miR-215-5p targets the mRNA of APC [miRTarBase; PMID 32091625]
- hsa-miR-663a targets the mRNA of APC [miRTarBase; PMID 24642258]
- Small molecules without a cited paper, each acts on APC: 10288191, 11707110, 121513889, 132971, 15951529, 176870, 3062316, 3081361, 451668, 5284616, 5311497 [CancerDrugsDB]
- Phosphorylation at Ser1279 by CSNK1E [HPRD, KEA, PhosphoNetworks, PhosphoSite, SIGNOR, phosphoELM; PMID 11487578, 17570479]; CSNK1G1 [KEA; PMID 11487578]; CSNK1D [KEA; PMID 11487578]; CSNK1A1 [KEA; PMID 11487578]; CSNK1G2 [HPRD, KEA, PhosphoSite, phosphoELM; PMID 11487578]; CSNK1A1L [KEA; PMID 11487578]; CSNK1G3 [KEA; PMID 11487578]; TTBK2 [HPRD, PhosphoSite, phosphoELM]; TTBK1 [HPRD, PhosphoSite, phosphoELM]; VRK1 [HPRD, PhosphoSite, phosphoELM]; VRK2 [HPRD, PhosphoSite, phosphoELM]; VRK3 [HPRD, PhosphoSite, phosphoELM]
- Phosphorylation at Ser1360 by CDK2 [HPRD, PhosphoSite, phosphoELM]
- Phosphorylation at Ser1392 by CSNK1E [HPRD, KEA, PhosphoNetworks, PhosphoSite, SIGNOR, phosphoELM; PMID 11487578]; CSNK1G1 [KEA; PMID 11487578]; CSNK1D [KEA; PMID 11487578]; CSNK1A1 [KEA; PMID 11487578]; CSNK1G2 [HPRD, KEA, PhosphoSite, phosphoELM; PMID 11487578]; CSNK1A1L [KEA; PMID 11487578]; CSNK1G3 [KEA; PMID 11487578]; TTBK2 [HPRD, PhosphoSite, phosphoELM]; TTBK1 [HPRD, PhosphoSite, phosphoELM]; VRK1 [HPRD, PhosphoSite, phosphoELM]; VRK2 [HPRD, PhosphoSite, phosphoELM]; VRK3 [HPRD, PhosphoSite, phosphoELM]
- Phosphorylation at Ser1501 by GSK3B [HPRD, KEA, PhosphoSite; PMID 15327768]
- Phosphorylation at Ser1503 by GSK3B [HPRD, KEA, PhosphoSite; PMID 15327768]
- Phosphorylation at Ser1504 by CSNK1E [HPRD, KEA, PhosphoSite; PMID 15327768]; CSNK1G1 [HPRD, PhosphoSite]; CSNK1D [HPRD, PhosphoSite]; CSNK1A1 [HPRD, PhosphoSite]
- Phosphorylation at Ser1505 by CSNK1E [HPRD, KEA, PhosphoSite; PMID 15327768]; CSNK1G1 [HPRD, PhosphoSite]; CSNK1D [HPRD, PhosphoSite]; CSNK1A1 [HPRD, PhosphoSite]
- Phosphorylation at Ser1507 by CSNK1E [HPRD, KEA, PhosphoSite; PMID 15327768]; CSNK1G1 [HPRD, PhosphoSite]; CSNK1D [HPRD, PhosphoSite]; CSNK1A1 [HPRD, PhosphoSite]
- Phosphorylation at Ser1510 by CSNK1E [HPRD, KEA, PhosphoSite; PMID 15327768]; CSNK1G1 [HPRD, PhosphoSite]; CSNK1D [HPRD, PhosphoSite]; CSNK1A1 [HPRD, PhosphoSite]
- Phosphorylation at Ser2054 by PRKACA [HPRD, KEA, PhosphoSite, SIGNOR, phosphoELM; PMID 11050185]; PRKX [HPRD, PhosphoSite, phosphoELM]; PRKY [HPRD, PhosphoSite, phosphoELM]
- Binding partners, no direction known: ACTN1 [SPIKE; PMID 20936779]; ADGRL1 [SPIKE; PMID 20936779]; AGFG1 [SPIKE; PMID 20936779]; AMER3 [IntAct, Lit-BM-17; PMID 24251807]; ANKRD17 [SPIKE; PMID 20936779]; ANXA7 [SPIKE; PMID 20936779]; AP2B1 [SPIKE; PMID 20936779]; APC [HINT, HPRD, NetPath; PMID 10926498, 12070164, 21788986, 21858148, 21871439, 22000517, 27462415, 28759015, 8389242, 16799642, 17507554]; ATOSA [SPIKE; PMID 20936779]; BTRC [HINT, InnateDB, NetPath; PMID 10074433, 19615732, 33961781, 10228155]; C4A [SPIKE; PMID 20936779]; CGNL1 [SPIKE; PMID 20936779]; COG4 [SPIKE; PMID 20936779]; COG5 [SPIKE; PMID 20936779]; CREBBP [SPIKE; PMID 20936779]; CSNK2A1 [Cui2007, Lit-BM-17; PMID 11972058, 25241761]; CTNNA1 [Cui2007, HINT, IntAct, Lit-BM-17, SPIKE, Wang; PMID 26496610, 20936779, 25241761, 7651399, 8259519]; CTNNBIP1 [HINT, SPIKE; PMID 15327768, 33961781, 17145710]; CYTH2 [SPIKE; PMID 20936779]; DLG1 [HINT, IntAct; PMID 21858148, 23185543, 30126976]; DLG4 [CancerCellMap, LMPID, Wang; PMID 12067714, 11029657]; DST [SPIKE; PMID 20936779]; DVL2 [HINT, Wang; PMID 20224554, 26496610]; EPAS1 [SPIKE; PMID 20936779]; ERBIN [HINT, InnateDB, SPIKE; PMID 15123239, 20936779]; EXPH5 [SPIKE; PMID 20936779]; FBXO30 [SPIKE; PMID 20936779]; FHOD1 [SPIKE; PMID 20936779]; FLNA [SPIKE; PMID 20936779]; GIGYF2 [SPIKE; PMID 20936779]
- Binding partners, no direction known: GOLGA2 [SPIKE; PMID 20936779]; GSK3A [Cui2007, Wang]; HGS [SPIKE; PMID 20936779]; HNRNPM [SPIKE; PMID 20936779]; HSPA5 [SPIKE; PMID 20936779]; ING5 [SPIKE; PMID 20936779]; JUP [CancerCellMap, HINT, HPRD, InnateDB, IntAct, Lit-BM-17, NetPath, SPIKE, Wang; PMID 8628279, 26496610, 8074697, 8749329, 11136974, 11348595, 11707392, 9298899, 20936779, 25241761, 7651399]; KHDRBS1 [DIP, HINT, IntAct; PMID 22000517, 31413325]; KIAA1328 [HINT, SPIKE; PMID 33961781, 20936779]; KIF5B [SPIKE; PMID 20936779]; KIFAP3 [HPRD, Lit-BM-17, SPIKE; PMID 11912492, 16713569]; KRT13 [SPIKE; PMID 20936779]; KRT14 [SPIKE; PMID 20936779]; KRT15 [SPIKE; PMID 20936779]; KRT17 [HINT, SPIKE; PMID 26496610, 20936779]; KRT19 [SPIKE; PMID 20936779]; KRT23 [SPIKE; PMID 20936779]; KRT5 [SPIKE; PMID 20936779]; LAMA3 [SPIKE; PMID 20936779]; LAMA4 [SPIKE; PMID 20936779]; LPAR3 [Cui2007, Wang]; LRP8 [DIP, Lit-BM-17; PMID 19116273]; MACF1 [SPIKE, Wang; PMID 20936779]; MACF1 [SPIKE, Wang; PMID 20936779]; MAPRE1 [BioGRID, HINT, HPRD, InnateDB, IntAct, LMPID, Lit-BM-17, SPIKE; PMID 12388762, 10773885, 11470413, 11943150, 19632184, 23001180, 26496610, 35271311, 7606712, 11533658, 15616574, 17145710]; MAPRE2 [BioGRID, HINT, Lit-BM-17; PMID 11470413, 7606712]; MBD5 [SPIKE; PMID 20936779]; MCM3AP [SPIKE; PMID 20936779]; MT-ND4 [SPIKE; PMID 20936779]; MYH10 [SPIKE; PMID 20936779]
- Binding partners, no direction known: MYH11 [SPIKE; PMID 20936779]; MYO6 [SPIKE; PMID 20936779]; NAV1 [SPIKE; PMID 20936779]; NAV2 [SPIKE; PMID 20936779]; NAV3 [SPIKE; PMID 20936779]; NCKAP5 [HINT, SPIKE; PMID 33961781, 20936779]; NEB [SPIKE; PMID 20936779]; NOSTRIN [SPIKE; PMID 20936779]; NUP153 [SPIKE; PMID 20936779]; NUP214 [SPIKE; PMID 20936779]; NUP42 [SPIKE; PMID 20936779]; NUP54 [SPIKE; PMID 20936779]; NUP58 [SPIKE; PMID 20936779]; NUP98 [SPIKE; PMID 20936779]; PNISR [SPIKE; PMID 20936779]; POM121 [SPIKE; PMID 20936779]; PPP1R13B [SPIKE; PMID 20936779]; PPP2R5A [HPRD, SPIKE; PMID 10092233]; PSMD1 [SPIKE; PMID 20936779]; PTPN13 [HINT, HPRD; PMID 10951583, 17240990]; RANBP2 [BioGRID, Lit-BM-17, SPIKE; PMID 19654215, 20936779]; RANBP9 [SPIKE; PMID 20936779]; RBM4B [SPIKE; PMID 20936779]; RPS27 [SPIKE; PMID 20936779]; SCRIB [HINT, IntAct, SPIKE; PMID 16611247, 30126976]; SCRIB [HINT, IntAct, SPIKE; PMID 16611247, 30126976]; SEC31A [SPIKE; PMID 20936779]; SETDB1 [SPIKE; PMID 20936779]; SIAH1 [HPRD, Lit-BM-17, SPIKE; PMID 11389840, 25241761, 16713569]; SMAD3 [Cui2007, Wang]
- Binding partners, no direction known: SMAD4 [Cui2007, Wang]; SMC3 [SPIKE; PMID 20936779]; SNRNP200 [SPIKE; PMID 20936779]; SPATA13 [HINT, IntAct, Lit-BM-17, Wang; PMID 17145773, 17599059]; SPECC1L [SPIKE; PMID 20936779]; SPTBN1 [SPIKE; PMID 20936779]; SPTBN2 [SPIKE; PMID 20936779]; SYNE1 [SPIKE; PMID 20936779]; TAF1 [SPIKE; PMID 20936779]; TFAP2A [CancerCellMap, HPRD; PMID 15331612]; TPR [SPIKE; PMID 20936779]; TRIM21 [SPIKE; PMID 20936779]; YWHAZ [HINT, SPIKE; PMID 15161933, 35271311]; ZNF106 [SPIKE; PMID 20936779]

Intercellular roles and location: adherens junction, adhesion, cell adhesion, intracellular, plasma membrane, tight junction
NetPath pathways: Brain-derived neurotrophic factor (BDNF); Wnt